Enterobacterial common antigen biosynthesis in Yersinia enterocolitica serotype O:8 / biotype 1B (strain NCTC 13174 / 8081)

Class: Bacterial outer membrane biogenesis

Member: TDP-N-acetylfucosamine:lipid II N-acetylfucosaminyltransferase, gene wecF (YE0178), UniProt A1JI79, EC 2.4.1.325
  beta-D-ManNAcA-(1->4)-alpha-D-GlcNAc-di-trans,octa-cis-undecaprenyl diphosphate + dTDP-4-acetamido-4,6-dideoxy-alpha-D-galactose = alpha-D-FucNAc4-(1->4)-beta-D-ManNAcA-(1->4)-D-GlcNAc-undecaprenyl diphosphate + dTDP + H(+) [RHEA:28759]
  Location: Cell inner membrane; Peripheral membrane protein
  Evidence for the pathway: by sequence model
